Glycolysis / Gluconeogenesis; rn00620 Pyruvate metabolism; rn01100 Metabolic pathways; rn01120 Microbial metabolism in diverse environments in Acinetobacter baumannii ATCC 19606 = CIP 70.34 = JCM 6841
Subsystem of Curated model of A. baumannii ATCC 19606 (BioModels MODEL2406250008), a genome-scale metabolic model of Acinetobacter baumannii ATCC 19606 = CIP 70.34 = JCM 6841. It holds 1 reaction and 4 genes.

reaction | equation | compartment | EC | gene rule | PMID
R00711: Acetaldehyde:NADP+ oxidoreductase | Acetaldehyde + NADP+ + 2 H2O → Acetate + NADPH + H+ | cytoplasm | 1.2.1.4, 1.2.1.5, 1.2.1.- | PROKKA_03701 or PROKKA_02119 or PROKKA_02541 or PROKKA_00219 | -